Transport systems of one family in the Transporter Classification Database (Putative transport proteins).

Membrane protein of 441 aas and 10 TMSs
  Example: MP of Babesia bovis T2Bo
  Protein: XP_001611143.1 - membrane protein - Babesia bovis T2Bo - 10 TMS

Membrane protein of 626 aas and 16 TMSs. TMSs 1-5 are separated from the rest by a inter-TMS loop. A repeat sequence of 5 or 6 TMSs (at least two copies) were identified.
  Example: MP of Babesia bovis T2Bo
  Protein: XP_001611931.1 - membrane protein - Babesia bovis T2Bo - 16 TMS

Membrane protein of 481 aas and 12 TMSs with a larger than usual loop between TMSs 5 and 6.
  Example: MP of Babesia bovis T2Bo
  Protein: XP_001611140.1 - membrane protein - Babesia bovis T2Bo - 12 TMS

Membrane protein of 503 aas and 12 TMSs.
  Example: MP of Babesia bovis T2Bo
  Protein: XP_001611268.1 - hypothetical protein - Babesia bovis T2Bo - 11 TMS

Membrane protein of 440 aas and 11 TMSs in a 1 + 5 + 5 TMS arrangement.
  Example: MP of Babesia sp. Xinjiang
  Protein: XP_028870991.1 - uncharacterized protein BXIN_2132 - Babesia sp. Xinjiang - 11 TMS

Membrane protein of 453 aas and 12 TMSs
  Example: MP of Babesia bovis
  Protein: BAN64428.1 - membrane protein, putative - Babesia bovis - 11 TMS

Membrane protein of 607 aas and 16 TMSs.
  Example: MP of Babesia bovis T2Bo
  Protein: XP_001611203.1 - membrane protein - Babesia bovis T2Bo - 16 TMS

Membrane protein of 372 aas and 10 TMSs in a 5 + 5 arrangement.
  Example: MP of Babesia bovis T2Bo
  Protein: XP_001609170.1 - hypothetical protein - Babesia bovis T2Bo - 10 TMS

Together, these records describe The Babesia bovis 10 TMS Secreted Membrane Protein (Bb-Mtm) Family (TC 9.B.409).